Paper: Development of a rice herbicide, fenoxasulfone. Makoto Fujinami, et al. J Pestic Sci. 2019 Jul 25;44(4):282-289. PMC6861544, F17
Pathway figure: Development of a rice herbicide, fenoxasulfone
